MNXR174951: oligopeptide-transporting ATPase

Reaction: H(+) (MNXM1) [side 1] + ADP (MNXM40333) [side 1] + D-alanyl-D-serine (MNXM5113) [side 1] + phosphate (MNXM9) [side 1] = ATP (MNXM3) [side 1] + D-alanyl-D-serine (MNXM5113) [side 2] + H2O (WATER) [side 1]
Mass and charge balanced. Transport between compartments.
Compounds:
- H(+) (MNXM1; mnx:PROTON), H, charge 1, SMILES [H+]
- ADP (MNXM40333; chebi:456216), C10H12N5O10P2, charge -3, SMILES NC1=NC=NC2=C1N=CN2[C@@H]1O[C@H](COP(=O)([O-])OP(=O)([O-])[O-])[C@@H](O)[C@H]1O
- D-alanyl-D-serine (MNXM5113; chebi:60390), C6H12N2O4, charge 0, SMILES C[C@@H]([NH3+])C(=O)N[C@H](CO)C(=O)[O-]
- phosphate (MNXM9; chebi:43474), HO4P, charge -2, SMILES [H]OP(=O)([O-])[O-]
- ATP (MNXM3; chebi:30616), C10H12N5O13P3, charge -4, SMILES NC1=NC=NC2=C1N=CN2[C@@H]1O[C@H](COP(=O)([O-])OP(=O)([O-])OP(=O)([O-])[O-])[C@@H](O)[C@H]1O
- H2O (WATER; mnx:WATER), H2O, charge 0, SMILES [H]O[H]
EC numbers: 3.6.3.23 (Transferred entry: 7.4.2.6)

The same reaction in each source database:
- ModelSEED rxn18638 (oligopeptide-transporting ATPase; 3.6.3.23-RXN.ce.metaexp.CPD-12249_CPD-12249; ATP phosphohydrolase (oligopeptide-importing); oligopeptide permease): H2O [inside] + ATP [inside] + D-Alanyl-D-serine [outside] = ADP [inside] + Phosphate [inside] + H+ [inside] + D-Alanyl-D-serine [inside]
